# SDS
KEGG compound C11166
Also called: Sodium lauryl sulfate; Sodium dodecyl sulfate

[Properties]
- Formula: C12H25O4S. Na
- Exact mass: 288.1371
- Mol weight: 288.38

[Comment]
- Same as: D01045

[Cross-references]
- CAS: 151-21-3
- PubChem: 13348
- ChEBI: 8984
- J-GLOBAL: J817F
